Type: protein
Organism: Homo sapiens

Targets:
[this protein] destabilizes CCP110 by ubiquitination. PMID 20596027
[this protein] destabilizes FZR1 by ubiquitination. PMID 27653696

Regulator: CCNF
Identifier: P41002
Protein name: Cyclin-F